Organism: Mus musculus

Ligands in cell-cell communication lists:
Adam28 (Disintegrin and metalloproteinase domain-containing protein 28): listed by OmniPath ligrecextra; PMID 11724793
Cd14 (Monocyte differentiation antigen CD14): listed by OmniPath ligrecextra; PMID 17274987
D3Z4N2: listed by OmniPath ligrecextra; stimulation; PMID 19417209
E0CZC0: listed by OmniPath ligrecextra; PMID 11083865
F13a1 (Coagulation factor XIII A chain): listed by OmniPath ligrecextra; PMID 10816592
Fn1 (Fibronectin): listed by OmniPath ligrecextra; stimulation; PMID 9842903, 9117345, 11010812, 19738201
Icam4 (Intercellular adhesion molecule 4): listed by OmniPath ligrecextra; PMID 11435317
Mdk (Midkine): listed by OmniPath ligrecextra; PMID 32196115, 15466886
Q3UPN1: listed by OmniPath ligrecextra; stimulation; PMID 22623428, 11751331, 19738201
Q80YQ1: listed by OmniPath ligrecextra; stimulation; PMID 14699013
Tgm2 (Protein-glutamine gamma-glutamyltransferase 2): listed by OmniPath ligrecextra; PMID 32196115, 10816592
Thbs2 (Thrombospondin-2): listed by OmniPath ligrecextra; stimulation; PMID 14699013
Vegfd (Vascular endothelial growth factor D): listed by OmniPath ligrecextra; PMID 32196115

Receptor: Q792F9